Pathway figure: Genetic and Phenotypic Comparison of Facultative Methylotrophy between Methylobacterium extorquens Strains PA1 and AM1
Paper: Genetic and Phenotypic Comparison of Facultative Methylotrophy between Methylobacterium extorquens Strains PA1 and AM1. Dipti D. Nayak, et al. PLoS One. 2014;9(9):e107887. PMC4169470, F1

Caption: All genes, except for the mau cluster (gray), are present and >95% identical in M. extorquens PA1. M. extorquens AM1 and M. extorquens PA1 were grown on various C1 and multi-C substrates (blue) for this study. Genes highlighted in red were deleted in M. extorquens PA1 to uncover that the metabolic network involved in methylotrophy in M. extorquens PA1 is identical to M. extorquens AM1. TCA: Tricarboxylic acid Cycle and EMC: Ethyl-malonyl CoA Pathway.
